MNXR135167: Bacitracin synthetase 2

Reaction: D-ornithine (MNXM1148) = Bacitracin (MNXM93202)
Not balanced or not checked.

The same reaction in each source database:
- ModelSEED rxn06169 (Bacitracin synthetase 2; R02460): D-Ornithine = Bacitracin
